Conceptual framework of CDKN2A expression during persistent LPS senescence induction
ETS Proto-oncogene 1 Transcriptionally Up-regulates the Cholangiocyte Senescence-associated Protein Cyclin-dependent Kinase Inhibitor 2A. Steven P. O'Hara, et al. J Biol Chem. 2017 Mar 24;292(12):4833-4846. PMC5377799, F8

Conceptual framework of CDKN2A expression during persistent LPS senescence induction. Persistent cholangiocyte stress results in the activation of NRAS and subsequently the MAPK/ERK signaling pathway. ETS1 is up-regulated, is phosphorylated, and translocates to the nucleus. In the nucleus, epigenetic histone modification (e.g. H3K4me3) allows p-ETS1 to bind to the CDKN2A promoter, resulting in CDKN2A transcription and, ultimately, cellular senescence. Pharmacologic inhibition of RAS/MEK/ERK (manumycin A, PD98059, or UO126) and suppression of ETS1 (ETS1-shRNA and genome editing) prevents CDKN2A transcription and senescence.

Automatic matches of the figure's words to Homo sapiens gene names (unchecked): MAPK9, ETS1, IRF6, CDKN2A, MAPK8, MAPK10, MAPK11, MAPK1, MAPK3, MAPK12, NRAS, MAPK13, MAPK14
